SynGO synapse annotation of Adgrl1
GO-CAM causal activity model. Organism: Rattus norvegicus.
Rationale: Fig 4E-G: In quantitation of immunoelectron microscopy images of isolated rat brain synapses (synaptosomes), latrophilin 1 is predominantly found presynaptically near or on the synaptic cleft, while its ligand Lasso is found postsynaptically. Fig 4H-I: Synaptic biochemical fractions were separated into presynaptic and postsynaptic fractions, which confirmed presynaptic localization of latrophilin 1. Fig 5: Latrophilin expressed in HEK293 cells and cocultured with rat neurons induced postsynaptic PSD95 clustering in en passent neuronal dendrites suggesting a presynaptic localization and function for latrophilin 1 Together with the amino acid sequence this strongly suggest that latrophilin 1 is an integral component of the presynaptic membrane. 12/10/2018 Pim - Based on the known transmembrane topology of the protein, the "integral component of ... membrane" term was chosen.. Experimental description: - LPH1 constructs (accession nos. JF784349-JF784356) were produced from rat cDNA for LPH1 - Rat brain lysate was used for biochemistry - Hippocampal neurons were isolated from P0-P2 rats

Annotated activities:
1. activity of Adgrl1 [cell fractionation, cell-based assay, confocal microscopy, electron microscopy, immunodetection assay, over expression analysis, qualitative western immunoblotting: PMID 21724987]
   occurs in: presynaptic membrane (part of glutamatergic synapse (part of brain)) [PMID 21724987]
2. activity of Adgrl1 [cell fractionation, cell-based assay, confocal microscopy, electron microscopy, immunodetection assay, over expression analysis, qualitative western immunoblotting: PMID 21724987]
   occurs in: presynaptic membrane (part of glutamatergic synapse (part of hippocampal formation)) [PMID 21724987]

Gene products: Adgrl1